COL1A2: pathway-derived functional interactions
Reactome functional interaction network. Organism: Homo sapiens.

- COL1A2 acts on [catalysis, same complex] FYN.
- COL1A2 is acted on by [activation, catalysis] PCOLCE.
- COL1A2 is acted on by [activation] PCOLCE2.
- COL1A2 is acted on by [catalysis, same complex, shared input] P4HB, PTK2, PTK2B.
- COL1A2 is acted on by [catalysis] ADAMTS14, ADAMTS2, ADAMTS3, BMP1, CRTAP, P3H1, P4HA1, P4HA2, P4HA3, PPIB, TLL1.
- COL1A2 is acted on by [expression control] FOS, JUN.
- COL1A2 is functionally linked, without direction, to [same complex, shared input] ACTB, ACTBL2, ACTG1, ACTN1, ACTN2, ACTN4, CAV1, COL1A1, DMBT1, FLNA, FLNB, FLT4, ITGA1, ITGA10, ITGA11, ITGA2, ITGA2B, ITGA3, ITGA4, ITGA5, ITGA6, ITGA7, ITGA8, ITGA9, ITGAD, ITGAE, ITGAL, ITGAM, ITGAV, ITGAX, ITGB1, ITGB2, ITGB3, ITGB4, ITGB5, ITGB6, ITGB7, ITGB8, ITGBL1, MSR1, SERPINH1, VCL, VEGFD.
- COL1A2 is functionally linked, without direction, to [same complex] FN1, LAMA1, LAMA2, LAMA3, LAMA4, LAMA5, LAMB1, LAMB2, LAMB3, LAMB4, LAMC1, LAMC2, LAMC3, NTN4.
- COL1A2 is functionally linked, without direction, to [shared input] LIMS1, PARVA, PARVB.